moxidectin
Homo sapiens, Comparative Toxicogenomics Database, MeSH C027837

Moxidectin results in decreased expression of protein:
- ABCB1 (PMID 21458446)

Interactions in context:
- ABCG2 protein results in increased export of moxidectin (PMID 19428349)
- tryptoquivaline inhibits the reaction [ABCG2 protein results in increased export of moxidectin] (PMID 19428349)
- moxidectin inhibits the reaction [Chenodeoxycholic Acid promotes the reaction [NCOA2 protein modified form binds to NR1H4 protein]] (PMID 27773686)
- moxidectin inhibits the reaction [Chenodeoxycholic Acid results in increased activity of NR1H4 protein] (PMID 25257666)
- moxidectin inhibits the reaction [pregna-4,17-diene-3,16-dione results in decreased activity of NR1H4 protein] (PMID 25257666)

Effects on cell and tissue processes:
- moxidectin results in increased cellular response to DNA damage stimulus, in HCT116 Cells (PMID 19591892)
- moxidectin results in increased cellular response to DNA damage stimulus, in Hep G2 Cells (PMID 19591892)
- moxidectin results in decreased glutathione transferase activity, in Erythrocytes (PMID 30091233)
- moxidectin results in increased positive regulation of cell death, in HEK293 Cells (PMID 25257666)
